Relations of Homo sapiens ECRG4 in Comparative Toxicogenomics Database, through Pathway Commons
Pathway Commons computed the links between genes from records about chemicals. Many just mean that two genes share a chemical or a treatment in the cited papers.

ECRG4 has its expression controlled by NOG [PMID 27188386].
ECRG4 is affected by 4,4'-sulfonyldiphenol [PMID 31601247]; Arsenic Trioxide [PMID 22325214]; benzo[a]pyrene [PMID 27901495]; cyclosporin A [PMID 27989131]; dorsomorphin [PMID 27188386]; entinostat [PMID 26272509, 27188386]; fulvestrant [PMID 31601247]; methylmercury chloride [PMID 34089799]; nickel atom [PMID 24768652, 25583101]; paracetamol [PMID 26690555]; rotenone [PMID 29955902]; silicon dioxide [PMID 23806026]; thimerosal [PMID 27188386]; valproic acid [PMID 23179753, 24935251, 25979313, 26272509, 27188386, 29154799 and 1 more].